T-box(Val) regulon
Streptococcus pyogenes M1 GAS, RegPrecise 3

Biological process: Amino acid metabolism
Effector: Val-tRNA
Regulator family: RF00230
Regulog: T-box(Val) - Streptococcaceae
Regulator type: RNA regulatory element
Size: 3 genes in 1 operons
Method: comparative genomics reconstruction; positions are relative to the first gene's start codon

Regulated operons:
Operon SGO_0637-SP_0567-valS
  Element: AATATTAGCAATCAG... at -387 (score 39.4)
  SGO_0637 (SPy1570): Ribosomal-protein-serine acetyltransferase (EC 2.3.1.-)
  SP_0567 (SPy1569): Shikimate kinase
  valS (SPy1568): Valyl-tRNA synthetase (EC 6.1.1.9)
